One subsystem of iLB1027_lipid, a genome-scale metabolic model of Phaeodactylum tricornutum CCAP 1055/1: 1121 reactions and 6 genes (part 9 of 11).

834. Phospholipid: diacylglycerol acyltransferase (14:0/20:5(5Z,8Z,11Z,14Z,17Z)/20:5(5Z,8Z,11Z,14Z,17Z))
   1,2-Diacyl-sn-glycerol(14:0/20:5(5Z,8Z,11Z,14Z,17Z)) + Phosphatidylcholine(18:2(9Z,12Z)/20:5(5Z,8Z,11Z,14Z,17Z)) -> 1-18:2(9Z,12Z)-2-lysophosphatidylcholine + Triacylglycerol (14:0/20:5(5Z,8Z,11Z,14Z,17Z)/20:5(5Z,8Z,11Z,14Z,17Z))  (cytosol)
   Genes: PHATRDRAFT_49702

835. Phospholipid: diacylglycerol acyltransferase (20:5(5Z,8Z,11Z,14Z,17Z)/20:5(5Z,8Z,11Z,14Z,17Z)/18:3(6Z,9Z,12Z))
   1,2-Diacyl-sn-glycerol(20:5(5Z,8Z,11Z,14Z,17Z)/20:5(5Z,8Z,11Z,14Z,17Z)) + Phosphatidylcholine(16:1(9Z)/18:3(6Z,9Z,12Z)) -> 1-16:1(9Z)-2-lysophosphatidylcholine + Triacylglycerol (20:5(5Z,8Z,11Z,14Z,17Z)/20:5(5Z,8Z,11Z,14Z,17Z)/18:3(6Z,9Z,12Z))  (cytosol)
   Genes: PHATRDRAFT_49702

836. Phospholipid: diacylglycerol acyltransferase (20:5(5Z,8Z,11Z,14Z,17Z)/20:5(5Z,8Z,11Z,14Z,17Z)/18:3(6Z,9Z,12Z))
   1,2-Diacyl-sn-glycerol(20:5(5Z,8Z,11Z,14Z,17Z)/20:5(5Z,8Z,11Z,14Z,17Z)) + Phosphatidylcholine(18:0/18:3(6Z,9Z,12Z)) -> 1-18:0-2-lysophosphatidylcholine + Triacylglycerol (20:5(5Z,8Z,11Z,14Z,17Z)/20:5(5Z,8Z,11Z,14Z,17Z)/18:3(6Z,9Z,12Z))  (cytosol)
   Genes: PHATRDRAFT_49702

837. Phospholipid: diacylglycerol acyltransferase (14:0/20:5(5Z,8Z,11Z,14Z,17Z)/20:5(5Z,8Z,11Z,14Z,17Z))
   1,2-Diacyl-sn-glycerol(14:0/20:5(5Z,8Z,11Z,14Z,17Z)) + Phosphatidylethanolamine(14:0/20:5(5Z,8Z,11Z,14Z,17Z)) -> 1-Acyl-sn-glycero-3-phosphoethanolamine (n-C14:0) + Triacylglycerol (14:0/20:5(5Z,8Z,11Z,14Z,17Z)/20:5(5Z,8Z,11Z,14Z,17Z))  (cytosol)
   Genes: PHATRDRAFT_49702

838. Phospholipid: diacylglycerol acyltransferase (14:0/20:5(5Z,8Z,11Z,14Z,17Z)/20:5(5Z,8Z,11Z,14Z,17Z))
   1,2-Diacyl-sn-glycerol(14:0/20:5(5Z,8Z,11Z,14Z,17Z)) + Phosphatidylethanolamine(16:0/20:5(5Z,8Z,11Z,14Z,17Z)) -> 1-Acyl-sn-glycero-3-phosphoethanolamine (n-C16:0) + Triacylglycerol (14:0/20:5(5Z,8Z,11Z,14Z,17Z)/20:5(5Z,8Z,11Z,14Z,17Z))  (cytosol)
   Genes: PHATRDRAFT_49702

839. Phospholipid: diacylglycerol acyltransferase (14:0/20:5(5Z,8Z,11Z,14Z,17Z)/20:5(5Z,8Z,11Z,14Z,17Z))
   1,2-Diacyl-sn-glycerol(14:0/20:5(5Z,8Z,11Z,14Z,17Z)) + Phosphatidylethanolamine(16:1(9Z)/20:5(5Z,8Z,11Z,14Z,17Z)) -> 1-Acyl-sn-glycero-3-phosphoethanolamine (n-C16:1) + Triacylglycerol (14:0/20:5(5Z,8Z,11Z,14Z,17Z)/20:5(5Z,8Z,11Z,14Z,17Z))  (cytosol)
   Genes: PHATRDRAFT_49702

840. Phospholipid: diacylglycerol acyltransferase (14:0/20:5(5Z,8Z,11Z,14Z,17Z)/20:5(5Z,8Z,11Z,14Z,17Z))
   1,2-Diacyl-sn-glycerol(14:0/20:5(5Z,8Z,11Z,14Z,17Z)) + Phosphatidylethanolamine(18:0/20:5(5Z,8Z,11Z,14Z,17Z)) -> 1-Acyl-sn-glycero-3-phosphoethanolamine (n-C18:0) + Triacylglycerol (14:0/20:5(5Z,8Z,11Z,14Z,17Z)/20:5(5Z,8Z,11Z,14Z,17Z))  (cytosol)
   Genes: PHATRDRAFT_49702

841. Phospholipid: diacylglycerol acyltransferase (14:0/20:5(5Z,8Z,11Z,14Z,17Z)/20:5(5Z,8Z,11Z,14Z,17Z))
   1,2-Diacyl-sn-glycerol(14:0/20:5(5Z,8Z,11Z,14Z,17Z)) + Phosphatidylethanolamine(18:1(9Z)/20:5(5Z,8Z,11Z,14Z,17Z)) -> 1-Acyl-sn-glycero-3-phosphoethanolamine (n-C18:1) + Triacylglycerol (14:0/20:5(5Z,8Z,11Z,14Z,17Z)/20:5(5Z,8Z,11Z,14Z,17Z))  (cytosol)
   Genes: PHATRDRAFT_49702

842. Phospholipid: diacylglycerol acyltransferase (20:5(5Z,8Z,11Z,14Z,17Z)/20:5(5Z,8Z,11Z,14Z,17Z)/18:3(6Z,9Z,12Z))
   1,2-Diacyl-sn-glycerol(20:5(5Z,8Z,11Z,14Z,17Z)/20:5(5Z,8Z,11Z,14Z,17Z)) + Phosphatidylcholine(18:2(9Z,12Z)/18:3(6Z,9Z,12Z)) -> 1-18:2(9Z,12Z)-2-lysophosphatidylcholine + Triacylglycerol (20:5(5Z,8Z,11Z,14Z,17Z)/20:5(5Z,8Z,11Z,14Z,17Z)/18:3(6Z,9Z,12Z))  (cytosol)
   Genes: PHATRDRAFT_49702

843. Phospholipid: diacylglycerol acyltransferase (20:5(5Z,8Z,11Z,14Z,17Z)/20:5(5Z,8Z,11Z,14Z,17Z)/18:3(6Z,9Z,12Z))
   1,2-Diacyl-sn-glycerol(20:5(5Z,8Z,11Z,14Z,17Z)/20:5(5Z,8Z,11Z,14Z,17Z)) + Phosphatidylcholine(18:1(9Z)/18:3(6Z,9Z,12Z)) -> 1-18:1(9Z)-2-lysophosphatidylcholine + Triacylglycerol (20:5(5Z,8Z,11Z,14Z,17Z)/20:5(5Z,8Z,11Z,14Z,17Z)/18:3(6Z,9Z,12Z))  (cytosol)
   Genes: PHATRDRAFT_49702

844. Phospholipid: diacylglycerol acyltransferase (20:5(5Z,8Z,11Z,14Z,17Z)/20:5(5Z,8Z,11Z,14Z,17Z)/18:3(6Z,9Z,12Z))
   1,2-Diacyl-sn-glycerol(20:5(5Z,8Z,11Z,14Z,17Z)/20:5(5Z,8Z,11Z,14Z,17Z)) + Phosphatidylcholine(20:5(5Z,8Z,11Z,14Z,17Z)/18:3(6Z,9Z,12Z)) -> 1-20:5(5Z,8Z,11Z,14Z,17Z)-2-lysophosphatidylcholine + Triacylglycerol (20:5(5Z,8Z,11Z,14Z,17Z)/20:5(5Z,8Z,11Z,14Z,17Z)/18:3(6Z,9Z,12Z))  (cytosol)
   Genes: PHATRDRAFT_49702

845. Phospholipid: diacylglycerol acyltransferase (20:5(5Z,8Z,11Z,14Z,17Z)/20:5(5Z,8Z,11Z,14Z,17Z)/18:3(6Z,9Z,12Z))
   1,2-Diacyl-sn-glycerol(20:5(5Z,8Z,11Z,14Z,17Z)/20:5(5Z,8Z,11Z,14Z,17Z)) + Phosphatidylcholine(22:6(4Z,7Z,10Z,13Z,16Z,19Z)/18:3(6Z,9Z,12Z)) -> 1-22:6(4Z,7Z,10Z,13Z,16Z,19Z)-2-lysophosphatidylcholine + Triacylglycerol (20:5(5Z,8Z,11Z,14Z,17Z)/20:5(5Z,8Z,11Z,14Z,17Z)/18:3(6Z,9Z,12Z))  (cytosol)
   Genes: PHATRDRAFT_49702

846. Phospholipid: diacylglycerol acyltransferase (14:0/20:5(5Z,8Z,11Z,14Z,17Z)/20:5(5Z,8Z,11Z,14Z,17Z))
   1,2-Diacyl-sn-glycerol(14:0/20:5(5Z,8Z,11Z,14Z,17Z)) + Phosphatidylethanolamine(20:5(5Z,8Z,11Z,14Z,17Z)/20:5(5Z,8Z,11Z,14Z,17Z)) -> 1-20:5(5Z,8Z,11Z,14Z,17Z)-2-lysophosphatidylethanolamine + Triacylglycerol (14:0/20:5(5Z,8Z,11Z,14Z,17Z)/20:5(5Z,8Z,11Z,14Z,17Z))  (cytosol)
   Genes: PHATRDRAFT_49702

847. Phospholipid: diacylglycerol acyltransferase (14:0/20:5(5Z,8Z,11Z,14Z,17Z)/20:5(5Z,8Z,11Z,14Z,17Z))
   1,2-Diacyl-sn-glycerol(14:0/20:5(5Z,8Z,11Z,14Z,17Z)) + Phosphatidylethanolamine(22:6(4Z,7Z,10Z,13Z,16Z,19Z)/20:5(5Z,8Z,11Z,14Z,17Z)) -> 1-22:6(4Z,7Z,10Z,13Z,16Z,19Z)-2-lysophosphatidylethanolamine + Triacylglycerol (14:0/20:5(5Z,8Z,11Z,14Z,17Z)/20:5(5Z,8Z,11Z,14Z,17Z))  (cytosol)
   Genes: PHATRDRAFT_49702

848. Phospholipid: diacylglycerol acyltransferase (22:6(4Z,7Z,10Z,13Z,16Z,19Z)/20:5(5Z,8Z,11Z,14Z,17Z)/22:6(4Z,7Z,10Z,13Z,16Z,19Z))
   1,2-Diacyl-sn-glycerol(22:6(4Z,7Z,10Z,13Z,16Z,19Z)/20:5(5Z,8Z,11Z,14Z,17Z)) + Phosphatidylethanolamine(22:6(4Z,7Z,10Z,13Z,16Z,19Z)/22:6(4Z,7Z,10Z,13Z,16Z,19Z)) -> 1-22:6(4Z,7Z,10Z,13Z,16Z,19Z)-2-lysophosphatidylethanolamine + Triacylglycerol (22:6(4Z,7Z,10Z,13Z,16Z,19Z)/20:5(5Z,8Z,11Z,14Z,17Z)/22:6(4Z,7Z,10Z,13Z,16Z,19Z))  (cytosol)
   Genes: PHATRDRAFT_49702

849. Phospholipid: diacylglycerol acyltransferase (14:0/20:5(5Z,8Z,11Z,14Z,17Z)/20:5(5Z,8Z,11Z,14Z,17Z))
   1,2-Diacyl-sn-glycerol(14:0/20:5(5Z,8Z,11Z,14Z,17Z)) + Phosphatidylethanolamine(18:2(9Z,12Z)/20:5(5Z,8Z,11Z,14Z,17Z)) -> 1-18:2(9Z,12Z)-2-lysophosphatidylethanolamine + Triacylglycerol (14:0/20:5(5Z,8Z,11Z,14Z,17Z)/20:5(5Z,8Z,11Z,14Z,17Z))  (cytosol)
   Genes: PHATRDRAFT_49702

850. Phospholipid: diacylglycerol acyltransferase (18:1(9Z)/20:5(5Z,8Z,11Z,14Z,17Z)/20:5(5Z,8Z,11Z,14Z,17Z))
   1,2-Diacyl-sn-glycerol(18:1(9Z)/20:5(5Z,8Z,11Z,14Z,17Z)) + Phosphatidylcholine(14:0/20:5(5Z,8Z,11Z,14Z,17Z)) -> 1-14:0-2-lysophosphatidylcholine + Triacylglycerol (18:1(9Z)/20:5(5Z,8Z,11Z,14Z,17Z)/20:5(5Z,8Z,11Z,14Z,17Z))  (cytosol)
   Genes: PHATRDRAFT_49702

851. Phospholipid: diacylglycerol acyltransferase (20:5(5Z,8Z,11Z,14Z,17Z)/20:5(5Z,8Z,11Z,14Z,17Z)/18:3(6Z,9Z,12Z))
   1,2-Diacyl-sn-glycerol(20:5(5Z,8Z,11Z,14Z,17Z)/20:5(5Z,8Z,11Z,14Z,17Z)) + Phosphatidylethanolamine(14:0/18:3(6Z,9Z,12Z)) -> 1-Acyl-sn-glycero-3-phosphoethanolamine (n-C14:0) + Triacylglycerol (20:5(5Z,8Z,11Z,14Z,17Z)/20:5(5Z,8Z,11Z,14Z,17Z)/18:3(6Z,9Z,12Z))  (cytosol)
   Genes: PHATRDRAFT_49702

852. Phospholipid: diacylglycerol acyltransferase (20:5(5Z,8Z,11Z,14Z,17Z)/20:5(5Z,8Z,11Z,14Z,17Z)/18:3(6Z,9Z,12Z))
   1,2-Diacyl-sn-glycerol(20:5(5Z,8Z,11Z,14Z,17Z)/20:5(5Z,8Z,11Z,14Z,17Z)) + Phosphatidylethanolamine(16:0/18:3(6Z,9Z,12Z)) -> 1-Acyl-sn-glycero-3-phosphoethanolamine (n-C16:0) + Triacylglycerol (20:5(5Z,8Z,11Z,14Z,17Z)/20:5(5Z,8Z,11Z,14Z,17Z)/18:3(6Z,9Z,12Z))  (cytosol)
   Genes: PHATRDRAFT_49702

853. Phospholipid: diacylglycerol acyltransferase (20:5(5Z,8Z,11Z,14Z,17Z)/20:5(5Z,8Z,11Z,14Z,17Z)/18:3(6Z,9Z,12Z))
   1,2-Diacyl-sn-glycerol(20:5(5Z,8Z,11Z,14Z,17Z)/20:5(5Z,8Z,11Z,14Z,17Z)) + Phosphatidylethanolamine(16:1(9Z)/18:3(6Z,9Z,12Z)) -> 1-Acyl-sn-glycero-3-phosphoethanolamine (n-C16:1) + Triacylglycerol (20:5(5Z,8Z,11Z,14Z,17Z)/20:5(5Z,8Z,11Z,14Z,17Z)/18:3(6Z,9Z,12Z))  (cytosol)
   Genes: PHATRDRAFT_49702

854. Phospholipid: diacylglycerol acyltransferase (18:1(9Z)/20:5(5Z,8Z,11Z,14Z,17Z)/20:5(5Z,8Z,11Z,14Z,17Z))
   1,2-Diacyl-sn-glycerol(18:1(9Z)/20:5(5Z,8Z,11Z,14Z,17Z)) + Phosphatidylcholine(16:0/20:5(5Z,8Z,11Z,14Z,17Z)) -> 1-16:0-2-lysophosphatidylcholine + Triacylglycerol (18:1(9Z)/20:5(5Z,8Z,11Z,14Z,17Z)/20:5(5Z,8Z,11Z,14Z,17Z))  (cytosol)
   Genes: PHATRDRAFT_49702

855. Phospholipid: diacylglycerol acyltransferase (18:1(9Z)/20:5(5Z,8Z,11Z,14Z,17Z)/20:5(5Z,8Z,11Z,14Z,17Z))
   1,2-Diacyl-sn-glycerol(18:1(9Z)/20:5(5Z,8Z,11Z,14Z,17Z)) + Phosphatidylcholine(16:1(9Z)/20:5(5Z,8Z,11Z,14Z,17Z)) -> 1-16:1(9Z)-2-lysophosphatidylcholine + Triacylglycerol (18:1(9Z)/20:5(5Z,8Z,11Z,14Z,17Z)/20:5(5Z,8Z,11Z,14Z,17Z))  (cytosol)
   Genes: PHATRDRAFT_49702

856. Phospholipid: diacylglycerol acyltransferase (20:5(5Z,8Z,11Z,14Z,17Z)/20:5(5Z,8Z,11Z,14Z,17Z)/18:3(6Z,9Z,12Z))
   1,2-Diacyl-sn-glycerol(20:5(5Z,8Z,11Z,14Z,17Z)/20:5(5Z,8Z,11Z,14Z,17Z)) + Phosphatidylethanolamine(18:0/18:3(6Z,9Z,12Z)) -> 1-Acyl-sn-glycero-3-phosphoethanolamine (n-C18:0) + Triacylglycerol (20:5(5Z,8Z,11Z,14Z,17Z)/20:5(5Z,8Z,11Z,14Z,17Z)/18:3(6Z,9Z,12Z))  (cytosol)
   Genes: PHATRDRAFT_49702

857. Phospholipid: diacylglycerol acyltransferase (22:6(4Z,7Z,10Z,13Z,16Z,19Z)/20:5(5Z,8Z,11Z,14Z,17Z)/22:6(4Z,7Z,10Z,13Z,16Z,19Z))
   1,2-Diacyl-sn-glycerol(22:6(4Z,7Z,10Z,13Z,16Z,19Z)/20:5(5Z,8Z,11Z,14Z,17Z)) + Phosphatidylethanolamine(18:2(9Z,12Z)/22:6(4Z,7Z,10Z,13Z,16Z,19Z)) -> 1-18:2(9Z,12Z)-2-lysophosphatidylethanolamine + Triacylglycerol (22:6(4Z,7Z,10Z,13Z,16Z,19Z)/20:5(5Z,8Z,11Z,14Z,17Z)/22:6(4Z,7Z,10Z,13Z,16Z,19Z))  (cytosol)
   Genes: PHATRDRAFT_49702

858. Phospholipid: diacylglycerol acyltransferase (20:5(5Z,8Z,11Z,14Z,17Z)/20:5(5Z,8Z,11Z,14Z,17Z)/18:3(6Z,9Z,12Z))
   1,2-Diacyl-sn-glycerol(20:5(5Z,8Z,11Z,14Z,17Z)/20:5(5Z,8Z,11Z,14Z,17Z)) + Phosphatidylethanolamine(18:2(9Z,12Z)/18:3(6Z,9Z,12Z)) -> 1-18:2(9Z,12Z)-2-lysophosphatidylethanolamine + Triacylglycerol (20:5(5Z,8Z,11Z,14Z,17Z)/20:5(5Z,8Z,11Z,14Z,17Z)/18:3(6Z,9Z,12Z))  (cytosol)
   Genes: PHATRDRAFT_49702

859. Phospholipid: diacylglycerol acyltransferase (20:5(5Z,8Z,11Z,14Z,17Z)/20:5(5Z,8Z,11Z,14Z,17Z)/18:3(6Z,9Z,12Z))
   1,2-Diacyl-sn-glycerol(20:5(5Z,8Z,11Z,14Z,17Z)/20:5(5Z,8Z,11Z,14Z,17Z)) + Phosphatidylethanolamine(18:1(9Z)/18:3(6Z,9Z,12Z)) -> 1-Acyl-sn-glycero-3-phosphoethanolamine (n-C18:1) + Triacylglycerol (20:5(5Z,8Z,11Z,14Z,17Z)/20:5(5Z,8Z,11Z,14Z,17Z)/18:3(6Z,9Z,12Z))  (cytosol)
   Genes: PHATRDRAFT_49702

860. Phospholipid: diacylglycerol acyltransferase (20:5(5Z,8Z,11Z,14Z,17Z)/20:5(5Z,8Z,11Z,14Z,17Z)/18:3(6Z,9Z,12Z))
   1,2-Diacyl-sn-glycerol(20:5(5Z,8Z,11Z,14Z,17Z)/20:5(5Z,8Z,11Z,14Z,17Z)) + Phosphatidylethanolamine(20:5(5Z,8Z,11Z,14Z,17Z)/18:3(6Z,9Z,12Z)) -> 1-20:5(5Z,8Z,11Z,14Z,17Z)-2-lysophosphatidylethanolamine + Triacylglycerol (20:5(5Z,8Z,11Z,14Z,17Z)/20:5(5Z,8Z,11Z,14Z,17Z)/18:3(6Z,9Z,12Z))  (cytosol)
   Genes: PHATRDRAFT_49702

861. Phospholipid: diacylglycerol acyltransferase (20:5(5Z,8Z,11Z,14Z,17Z)/20:5(5Z,8Z,11Z,14Z,17Z)/18:3(6Z,9Z,12Z))
   1,2-Diacyl-sn-glycerol(20:5(5Z,8Z,11Z,14Z,17Z)/20:5(5Z,8Z,11Z,14Z,17Z)) + Phosphatidylethanolamine(22:6(4Z,7Z,10Z,13Z,16Z,19Z)/18:3(6Z,9Z,12Z)) -> 1-22:6(4Z,7Z,10Z,13Z,16Z,19Z)-2-lysophosphatidylethanolamine + Triacylglycerol (20:5(5Z,8Z,11Z,14Z,17Z)/20:5(5Z,8Z,11Z,14Z,17Z)/18:3(6Z,9Z,12Z))  (cytosol)
   Genes: PHATRDRAFT_49702

862. Phospholipid: diacylglycerol acyltransferase (20:5(5Z,8Z,11Z,14Z,17Z)/20:5(5Z,8Z,11Z,14Z,17Z)/22:6(4Z,7Z,10Z,13Z,16Z,19Z))
   1,2-Diacyl-sn-glycerol(20:5(5Z,8Z,11Z,14Z,17Z)/20:5(5Z,8Z,11Z,14Z,17Z)) + Phosphatidylcholine(14:0/22:6(4Z,7Z,10Z,13Z,16Z,19Z)) -> 1-14:0-2-lysophosphatidylcholine + Triacylglycerol (20:5(5Z,8Z,11Z,14Z,17Z)/20:5(5Z,8Z,11Z,14Z,17Z)/22:6(4Z,7Z,10Z,13Z,16Z,19Z))  (cytosol)
   Genes: PHATRDRAFT_49702

863. Phospholipid: diacylglycerol acyltransferase (20:5(5Z,8Z,11Z,14Z,17Z)/20:5(5Z,8Z,11Z,14Z,17Z)/22:6(4Z,7Z,10Z,13Z,16Z,19Z))
   1,2-Diacyl-sn-glycerol(20:5(5Z,8Z,11Z,14Z,17Z)/20:5(5Z,8Z,11Z,14Z,17Z)) + Phosphatidylcholine(16:0/22:6(4Z,7Z,10Z,13Z,16Z,19Z)) -> 1-16:0-2-lysophosphatidylcholine + Triacylglycerol (20:5(5Z,8Z,11Z,14Z,17Z)/20:5(5Z,8Z,11Z,14Z,17Z)/22:6(4Z,7Z,10Z,13Z,16Z,19Z))  (cytosol)
   Genes: PHATRDRAFT_49702

864. Phospholipid: diacylglycerol acyltransferase (18:1(9Z)/20:5(5Z,8Z,11Z,14Z,17Z)/20:5(5Z,8Z,11Z,14Z,17Z))
   1,2-Diacyl-sn-glycerol(18:1(9Z)/20:5(5Z,8Z,11Z,14Z,17Z)) + Phosphatidylcholine(18:0/20:5(5Z,8Z,11Z,14Z,17Z)) -> 1-18:0-2-lysophosphatidylcholine + Triacylglycerol (18:1(9Z)/20:5(5Z,8Z,11Z,14Z,17Z)/20:5(5Z,8Z,11Z,14Z,17Z))  (cytosol)
   Genes: PHATRDRAFT_49702

865. Phospholipid: diacylglycerol acyltransferase (18:1(9Z)/20:5(5Z,8Z,11Z,14Z,17Z)/20:5(5Z,8Z,11Z,14Z,17Z))
   1,2-Diacyl-sn-glycerol(18:1(9Z)/20:5(5Z,8Z,11Z,14Z,17Z)) + Phosphatidylcholine(18:1(9Z)/20:5(5Z,8Z,11Z,14Z,17Z)) -> 1-18:1(9Z)-2-lysophosphatidylcholine + Triacylglycerol (18:1(9Z)/20:5(5Z,8Z,11Z,14Z,17Z)/20:5(5Z,8Z,11Z,14Z,17Z))  (cytosol)
   Genes: PHATRDRAFT_49702

866. Phospholipid: diacylglycerol acyltransferase (18:1(9Z)/20:5(5Z,8Z,11Z,14Z,17Z)/20:5(5Z,8Z,11Z,14Z,17Z))
   1,2-Diacyl-sn-glycerol(18:1(9Z)/20:5(5Z,8Z,11Z,14Z,17Z)) + Phosphatidylcholine(20:5(5Z,8Z,11Z,14Z,17Z)/20:5(5Z,8Z,11Z,14Z,17Z)) -> 1-20:5(5Z,8Z,11Z,14Z,17Z)-2-lysophosphatidylcholine + Triacylglycerol (18:1(9Z)/20:5(5Z,8Z,11Z,14Z,17Z)/20:5(5Z,8Z,11Z,14Z,17Z))  (cytosol)
   Genes: PHATRDRAFT_49702

867. Phospholipid: diacylglycerol acyltransferase (18:1(9Z)/20:5(5Z,8Z,11Z,14Z,17Z)/20:5(5Z,8Z,11Z,14Z,17Z))
   1,2-Diacyl-sn-glycerol(18:1(9Z)/20:5(5Z,8Z,11Z,14Z,17Z)) + Phosphatidylcholine(22:6(4Z,7Z,10Z,13Z,16Z,19Z)/20:5(5Z,8Z,11Z,14Z,17Z)) -> 1-22:6(4Z,7Z,10Z,13Z,16Z,19Z)-2-lysophosphatidylcholine + Triacylglycerol (18:1(9Z)/20:5(5Z,8Z,11Z,14Z,17Z)/20:5(5Z,8Z,11Z,14Z,17Z))  (cytosol)
   Genes: PHATRDRAFT_49702

868. Phospholipid: diacylglycerol acyltransferase (18:1(9Z)/20:5(5Z,8Z,11Z,14Z,17Z)/20:5(5Z,8Z,11Z,14Z,17Z))
   1,2-Diacyl-sn-glycerol(18:1(9Z)/20:5(5Z,8Z,11Z,14Z,17Z)) + Phosphatidylcholine(18:2(9Z,12Z)/20:5(5Z,8Z,11Z,14Z,17Z)) -> 1-18:2(9Z,12Z)-2-lysophosphatidylcholine + Triacylglycerol (18:1(9Z)/20:5(5Z,8Z,11Z,14Z,17Z)/20:5(5Z,8Z,11Z,14Z,17Z))  (cytosol)
   Genes: PHATRDRAFT_49702

869. Phospholipid: diacylglycerol acyltransferase (20:5(5Z,8Z,11Z,14Z,17Z)/20:5(5Z,8Z,11Z,14Z,17Z)/22:6(4Z,7Z,10Z,13Z,16Z,19Z))
   1,2-Diacyl-sn-glycerol(20:5(5Z,8Z,11Z,14Z,17Z)/20:5(5Z,8Z,11Z,14Z,17Z)) + Phosphatidylcholine(16:1(9Z)/22:6(4Z,7Z,10Z,13Z,16Z,19Z)) -> 1-16:1(9Z)-2-lysophosphatidylcholine + Triacylglycerol (20:5(5Z,8Z,11Z,14Z,17Z)/20:5(5Z,8Z,11Z,14Z,17Z)/22:6(4Z,7Z,10Z,13Z,16Z,19Z))  (cytosol)
   Genes: PHATRDRAFT_49702

870. Phospholipid: diacylglycerol acyltransferase (20:5(5Z,8Z,11Z,14Z,17Z)/20:5(5Z,8Z,11Z,14Z,17Z)/22:6(4Z,7Z,10Z,13Z,16Z,19Z))
   1,2-Diacyl-sn-glycerol(20:5(5Z,8Z,11Z,14Z,17Z)/20:5(5Z,8Z,11Z,14Z,17Z)) + Phosphatidylcholine(18:0/22:6(4Z,7Z,10Z,13Z,16Z,19Z)) -> 1-18:0-2-lysophosphatidylcholine + Triacylglycerol (20:5(5Z,8Z,11Z,14Z,17Z)/20:5(5Z,8Z,11Z,14Z,17Z)/22:6(4Z,7Z,10Z,13Z,16Z,19Z))  (cytosol)
   Genes: PHATRDRAFT_49702

871. Phospholipid: diacylglycerol acyltransferase (20:5(5Z,8Z,11Z,14Z,17Z)/20:5(5Z,8Z,11Z,14Z,17Z)/22:6(4Z,7Z,10Z,13Z,16Z,19Z))
   1,2-Diacyl-sn-glycerol(20:5(5Z,8Z,11Z,14Z,17Z)/20:5(5Z,8Z,11Z,14Z,17Z)) + Phosphatidylcholine(18:1(9Z)/22:6(4Z,7Z,10Z,13Z,16Z,19Z)) -> 1-18:1(9Z)-2-lysophosphatidylcholine + Triacylglycerol (20:5(5Z,8Z,11Z,14Z,17Z)/20:5(5Z,8Z,11Z,14Z,17Z)/22:6(4Z,7Z,10Z,13Z,16Z,19Z))  (cytosol)
   Genes: PHATRDRAFT_49702

872. Phospholipid: diacylglycerol acyltransferase (18:1(9Z)/20:5(5Z,8Z,11Z,14Z,17Z)/20:5(5Z,8Z,11Z,14Z,17Z))
   1,2-Diacyl-sn-glycerol(18:1(9Z)/20:5(5Z,8Z,11Z,14Z,17Z)) + Phosphatidylethanolamine(14:0/20:5(5Z,8Z,11Z,14Z,17Z)) -> 1-Acyl-sn-glycero-3-phosphoethanolamine (n-C14:0) + Triacylglycerol (18:1(9Z)/20:5(5Z,8Z,11Z,14Z,17Z)/20:5(5Z,8Z,11Z,14Z,17Z))  (cytosol)
   Genes: PHATRDRAFT_49702

873. Phospholipid: diacylglycerol acyltransferase (18:1(9Z)/20:5(5Z,8Z,11Z,14Z,17Z)/20:5(5Z,8Z,11Z,14Z,17Z))
   1,2-Diacyl-sn-glycerol(18:1(9Z)/20:5(5Z,8Z,11Z,14Z,17Z)) + Phosphatidylethanolamine(16:0/20:5(5Z,8Z,11Z,14Z,17Z)) -> 1-Acyl-sn-glycero-3-phosphoethanolamine (n-C16:0) + Triacylglycerol (18:1(9Z)/20:5(5Z,8Z,11Z,14Z,17Z)/20:5(5Z,8Z,11Z,14Z,17Z))  (cytosol)
   Genes: PHATRDRAFT_49702

874. Phospholipid: diacylglycerol acyltransferase (20:5(5Z,8Z,11Z,14Z,17Z)/20:5(5Z,8Z,11Z,14Z,17Z)/22:6(4Z,7Z,10Z,13Z,16Z,19Z))
   1,2-Diacyl-sn-glycerol(20:5(5Z,8Z,11Z,14Z,17Z)/20:5(5Z,8Z,11Z,14Z,17Z)) + Phosphatidylcholine(20:5(5Z,8Z,11Z,14Z,17Z)/22:6(4Z,7Z,10Z,13Z,16Z,19Z)) -> 1-20:5(5Z,8Z,11Z,14Z,17Z)-2-lysophosphatidylcholine + Triacylglycerol (20:5(5Z,8Z,11Z,14Z,17Z)/20:5(5Z,8Z,11Z,14Z,17Z)/22:6(4Z,7Z,10Z,13Z,16Z,19Z))  (cytosol)
   Genes: PHATRDRAFT_49702

875. Phospholipid: diacylglycerol acyltransferase (18:1(9Z)/20:5(5Z,8Z,11Z,14Z,17Z)/20:5(5Z,8Z,11Z,14Z,17Z))
   1,2-Diacyl-sn-glycerol(18:1(9Z)/20:5(5Z,8Z,11Z,14Z,17Z)) + Phosphatidylethanolamine(16:1(9Z)/20:5(5Z,8Z,11Z,14Z,17Z)) -> 1-Acyl-sn-glycero-3-phosphoethanolamine (n-C16:1) + Triacylglycerol (18:1(9Z)/20:5(5Z,8Z,11Z,14Z,17Z)/20:5(5Z,8Z,11Z,14Z,17Z))  (cytosol)
   Genes: PHATRDRAFT_49702

876. Phospholipid: diacylglycerol acyltransferase (20:5(5Z,8Z,11Z,14Z,17Z)/20:5(5Z,8Z,11Z,14Z,17Z)/22:6(4Z,7Z,10Z,13Z,16Z,19Z))
   1,2-Diacyl-sn-glycerol(20:5(5Z,8Z,11Z,14Z,17Z)/20:5(5Z,8Z,11Z,14Z,17Z)) + Phosphatidylcholine(22:6(4Z,7Z,10Z,13Z,16Z,19Z)/22:6(4Z,7Z,10Z,13Z,16Z,19Z)) -> 1-22:6(4Z,7Z,10Z,13Z,16Z,19Z)-2-lysophosphatidylcholine + Triacylglycerol (20:5(5Z,8Z,11Z,14Z,17Z)/20:5(5Z,8Z,11Z,14Z,17Z)/22:6(4Z,7Z,10Z,13Z,16Z,19Z))  (cytosol)
   Genes: PHATRDRAFT_49702

877. Phospholipid: diacylglycerol acyltransferase (18:1(9Z)/20:5(5Z,8Z,11Z,14Z,17Z)/20:5(5Z,8Z,11Z,14Z,17Z))
   1,2-Diacyl-sn-glycerol(18:1(9Z)/20:5(5Z,8Z,11Z,14Z,17Z)) + Phosphatidylethanolamine(18:0/20:5(5Z,8Z,11Z,14Z,17Z)) -> 1-Acyl-sn-glycero-3-phosphoethanolamine (n-C18:0) + Triacylglycerol (18:1(9Z)/20:5(5Z,8Z,11Z,14Z,17Z)/20:5(5Z,8Z,11Z,14Z,17Z))  (cytosol)
   Genes: PHATRDRAFT_49702

878. Phospholipid: diacylglycerol acyltransferase (14:0/20:5(5Z,8Z,11Z,14Z,17Z)/18:3(6Z,9Z,12Z))
   1,2-Diacyl-sn-glycerol(14:0/20:5(5Z,8Z,11Z,14Z,17Z)) + Phosphatidylcholine(14:0/18:3(6Z,9Z,12Z)) -> 1-14:0-2-lysophosphatidylcholine + Triacylglycerol (14:0/20:5(5Z,8Z,11Z,14Z,17Z)/18:3(6Z,9Z,12Z))  (cytosol)
   Genes: PHATRDRAFT_49702

879. Phospholipid: diacylglycerol acyltransferase (18:1(9Z)/20:5(5Z,8Z,11Z,14Z,17Z)/20:5(5Z,8Z,11Z,14Z,17Z))
   1,2-Diacyl-sn-glycerol(18:1(9Z)/20:5(5Z,8Z,11Z,14Z,17Z)) + Phosphatidylethanolamine(18:1(9Z)/20:5(5Z,8Z,11Z,14Z,17Z)) -> 1-Acyl-sn-glycero-3-phosphoethanolamine (n-C18:1) + Triacylglycerol (18:1(9Z)/20:5(5Z,8Z,11Z,14Z,17Z)/20:5(5Z,8Z,11Z,14Z,17Z))  (cytosol)
   Genes: PHATRDRAFT_49702

880. Phospholipid: diacylglycerol acyltransferase (18:1(9Z)/20:5(5Z,8Z,11Z,14Z,17Z)/20:5(5Z,8Z,11Z,14Z,17Z))
   1,2-Diacyl-sn-glycerol(18:1(9Z)/20:5(5Z,8Z,11Z,14Z,17Z)) + Phosphatidylethanolamine(20:5(5Z,8Z,11Z,14Z,17Z)/20:5(5Z,8Z,11Z,14Z,17Z)) -> 1-20:5(5Z,8Z,11Z,14Z,17Z)-2-lysophosphatidylethanolamine + Triacylglycerol (18:1(9Z)/20:5(5Z,8Z,11Z,14Z,17Z)/20:5(5Z,8Z,11Z,14Z,17Z))  (cytosol)
   Genes: PHATRDRAFT_49702

881. Phospholipid: diacylglycerol acyltransferase (18:1(9Z)/20:5(5Z,8Z,11Z,14Z,17Z)/20:5(5Z,8Z,11Z,14Z,17Z))
   1,2-Diacyl-sn-glycerol(18:1(9Z)/20:5(5Z,8Z,11Z,14Z,17Z)) + Phosphatidylethanolamine(22:6(4Z,7Z,10Z,13Z,16Z,19Z)/20:5(5Z,8Z,11Z,14Z,17Z)) -> 1-22:6(4Z,7Z,10Z,13Z,16Z,19Z)-2-lysophosphatidylethanolamine + Triacylglycerol (18:1(9Z)/20:5(5Z,8Z,11Z,14Z,17Z)/20:5(5Z,8Z,11Z,14Z,17Z))  (cytosol)
   Genes: PHATRDRAFT_49702

882. Phospholipid: diacylglycerol acyltransferase (20:5(5Z,8Z,11Z,14Z,17Z)/20:5(5Z,8Z,11Z,14Z,17Z)/22:6(4Z,7Z,10Z,13Z,16Z,19Z))
   1,2-Diacyl-sn-glycerol(20:5(5Z,8Z,11Z,14Z,17Z)/20:5(5Z,8Z,11Z,14Z,17Z)) + Phosphatidylcholine(18:2(9Z,12Z)/22:6(4Z,7Z,10Z,13Z,16Z,19Z)) -> 1-18:2(9Z,12Z)-2-lysophosphatidylcholine + Triacylglycerol (20:5(5Z,8Z,11Z,14Z,17Z)/20:5(5Z,8Z,11Z,14Z,17Z)/22:6(4Z,7Z,10Z,13Z,16Z,19Z))  (cytosol)
   Genes: PHATRDRAFT_49702

883. Phospholipid: diacylglycerol acyltransferase (20:5(5Z,8Z,11Z,14Z,17Z)/20:5(5Z,8Z,11Z,14Z,17Z)/22:6(4Z,7Z,10Z,13Z,16Z,19Z))
   1,2-Diacyl-sn-glycerol(20:5(5Z,8Z,11Z,14Z,17Z)/20:5(5Z,8Z,11Z,14Z,17Z)) + Phosphatidylethanolamine(14:0/22:6(4Z,7Z,10Z,13Z,16Z,19Z)) -> 1-Acyl-sn-glycero-3-phosphoethanolamine (n-C14:0) + Triacylglycerol (20:5(5Z,8Z,11Z,14Z,17Z)/20:5(5Z,8Z,11Z,14Z,17Z)/22:6(4Z,7Z,10Z,13Z,16Z,19Z))  (cytosol)
   Genes: PHATRDRAFT_49702

884. Phospholipid: diacylglycerol acyltransferase (20:5(5Z,8Z,11Z,14Z,17Z)/20:5(5Z,8Z,11Z,14Z,17Z)/22:6(4Z,7Z,10Z,13Z,16Z,19Z))
   1,2-Diacyl-sn-glycerol(20:5(5Z,8Z,11Z,14Z,17Z)/20:5(5Z,8Z,11Z,14Z,17Z)) + Phosphatidylethanolamine(16:0/22:6(4Z,7Z,10Z,13Z,16Z,19Z)) -> 1-Acyl-sn-glycero-3-phosphoethanolamine (n-C16:0) + Triacylglycerol (20:5(5Z,8Z,11Z,14Z,17Z)/20:5(5Z,8Z,11Z,14Z,17Z)/22:6(4Z,7Z,10Z,13Z,16Z,19Z))  (cytosol)
   Genes: PHATRDRAFT_49702

885. Phospholipid: diacylglycerol acyltransferase (20:5(5Z,8Z,11Z,14Z,17Z)/20:5(5Z,8Z,11Z,14Z,17Z)/22:6(4Z,7Z,10Z,13Z,16Z,19Z))
   1,2-Diacyl-sn-glycerol(20:5(5Z,8Z,11Z,14Z,17Z)/20:5(5Z,8Z,11Z,14Z,17Z)) + Phosphatidylethanolamine(16:1(9Z)/22:6(4Z,7Z,10Z,13Z,16Z,19Z)) -> 1-Acyl-sn-glycero-3-phosphoethanolamine (n-C16:1) + Triacylglycerol (20:5(5Z,8Z,11Z,14Z,17Z)/20:5(5Z,8Z,11Z,14Z,17Z)/22:6(4Z,7Z,10Z,13Z,16Z,19Z))  (cytosol)
   Genes: PHATRDRAFT_49702

886. Phospholipid: diacylglycerol acyltransferase (20:5(5Z,8Z,11Z,14Z,17Z)/20:5(5Z,8Z,11Z,14Z,17Z)/22:6(4Z,7Z,10Z,13Z,16Z,19Z))
   1,2-Diacyl-sn-glycerol(20:5(5Z,8Z,11Z,14Z,17Z)/20:5(5Z,8Z,11Z,14Z,17Z)) + Phosphatidylethanolamine(18:0/22:6(4Z,7Z,10Z,13Z,16Z,19Z)) -> 1-Acyl-sn-glycero-3-phosphoethanolamine (n-C18:0) + Triacylglycerol (20:5(5Z,8Z,11Z,14Z,17Z)/20:5(5Z,8Z,11Z,14Z,17Z)/22:6(4Z,7Z,10Z,13Z,16Z,19Z))  (cytosol)
   Genes: PHATRDRAFT_49702

887. Phospholipid: diacylglycerol acyltransferase (20:5(5Z,8Z,11Z,14Z,17Z)/20:5(5Z,8Z,11Z,14Z,17Z)/22:6(4Z,7Z,10Z,13Z,16Z,19Z))
   1,2-Diacyl-sn-glycerol(20:5(5Z,8Z,11Z,14Z,17Z)/20:5(5Z,8Z,11Z,14Z,17Z)) + Phosphatidylethanolamine(18:1(9Z)/22:6(4Z,7Z,10Z,13Z,16Z,19Z)) -> 1-Acyl-sn-glycero-3-phosphoethanolamine (n-C18:1) + Triacylglycerol (20:5(5Z,8Z,11Z,14Z,17Z)/20:5(5Z,8Z,11Z,14Z,17Z)/22:6(4Z,7Z,10Z,13Z,16Z,19Z))  (cytosol)
   Genes: PHATRDRAFT_49702

888. Phospholipid: diacylglycerol acyltransferase (20:5(5Z,8Z,11Z,14Z,17Z)/20:5(5Z,8Z,11Z,14Z,17Z)/22:6(4Z,7Z,10Z,13Z,16Z,19Z))
   1,2-Diacyl-sn-glycerol(20:5(5Z,8Z,11Z,14Z,17Z)/20:5(5Z,8Z,11Z,14Z,17Z)) + Phosphatidylethanolamine(20:5(5Z,8Z,11Z,14Z,17Z)/22:6(4Z,7Z,10Z,13Z,16Z,19Z)) -> 1-20:5(5Z,8Z,11Z,14Z,17Z)-2-lysophosphatidylethanolamine + Triacylglycerol (20:5(5Z,8Z,11Z,14Z,17Z)/20:5(5Z,8Z,11Z,14Z,17Z)/22:6(4Z,7Z,10Z,13Z,16Z,19Z))  (cytosol)
   Genes: PHATRDRAFT_49702

889. Phospholipid: diacylglycerol acyltransferase (20:5(5Z,8Z,11Z,14Z,17Z)/20:5(5Z,8Z,11Z,14Z,17Z)/22:6(4Z,7Z,10Z,13Z,16Z,19Z))
   1,2-Diacyl-sn-glycerol(20:5(5Z,8Z,11Z,14Z,17Z)/20:5(5Z,8Z,11Z,14Z,17Z)) + Phosphatidylethanolamine(22:6(4Z,7Z,10Z,13Z,16Z,19Z)/22:6(4Z,7Z,10Z,13Z,16Z,19Z)) -> 1-22:6(4Z,7Z,10Z,13Z,16Z,19Z)-2-lysophosphatidylethanolamine + Triacylglycerol (20:5(5Z,8Z,11Z,14Z,17Z)/20:5(5Z,8Z,11Z,14Z,17Z)/22:6(4Z,7Z,10Z,13Z,16Z,19Z))  (cytosol)
   Genes: PHATRDRAFT_49702

890. Phospholipid: diacylglycerol acyltransferase (20:5(5Z,8Z,11Z,14Z,17Z)/20:5(5Z,8Z,11Z,14Z,17Z)/22:6(4Z,7Z,10Z,13Z,16Z,19Z))
   1,2-Diacyl-sn-glycerol(20:5(5Z,8Z,11Z,14Z,17Z)/20:5(5Z,8Z,11Z,14Z,17Z)) + Phosphatidylethanolamine(18:2(9Z,12Z)/22:6(4Z,7Z,10Z,13Z,16Z,19Z)) -> 1-18:2(9Z,12Z)-2-lysophosphatidylethanolamine + Triacylglycerol (20:5(5Z,8Z,11Z,14Z,17Z)/20:5(5Z,8Z,11Z,14Z,17Z)/22:6(4Z,7Z,10Z,13Z,16Z,19Z))  (cytosol)
   Genes: PHATRDRAFT_49702

891. Phospholipid: diacylglycerol acyltransferase (18:1(9Z)/20:5(5Z,8Z,11Z,14Z,17Z)/20:5(5Z,8Z,11Z,14Z,17Z))
   1,2-Diacyl-sn-glycerol(18:1(9Z)/20:5(5Z,8Z,11Z,14Z,17Z)) + Phosphatidylethanolamine(18:2(9Z,12Z)/20:5(5Z,8Z,11Z,14Z,17Z)) -> 1-18:2(9Z,12Z)-2-lysophosphatidylethanolamine + Triacylglycerol (18:1(9Z)/20:5(5Z,8Z,11Z,14Z,17Z)/20:5(5Z,8Z,11Z,14Z,17Z))  (cytosol)
   Genes: PHATRDRAFT_49702

892. Phospholipid: diacylglycerol acyltransferase (16:1(9Z)/20:5(5Z,8Z,11Z,14Z,17Z)/16:0)
   1,2-Diacyl-sn-glycerol(16:1(9Z)/20:5(5Z,8Z,11Z,14Z,17Z)) + Phosphatidylcholine(14:0/16:0) -> 1-14:0-2-lysophosphatidylcholine + Triacylglycerol (16:1(9Z)/20:5(5Z,8Z,11Z,14Z,17Z)/16:0)  (cytosol)
   Genes: PHATRDRAFT_49702

893. Phospholipid: diacylglycerol acyltransferase (16:1(9Z)/20:5(5Z,8Z,11Z,14Z,17Z)/16:0)
   1,2-Diacyl-sn-glycerol(16:1(9Z)/20:5(5Z,8Z,11Z,14Z,17Z)) + Phosphatidylcholine(16:0/16:0) -> 1-16:0-2-lysophosphatidylcholine + Triacylglycerol (16:1(9Z)/20:5(5Z,8Z,11Z,14Z,17Z)/16:0)  (cytosol)
   Genes: PHATRDRAFT_49702

894. Phospholipid: diacylglycerol acyltransferase (16:1(9Z)/20:5(5Z,8Z,11Z,14Z,17Z)/16:0)
   1,2-Diacyl-sn-glycerol(16:1(9Z)/20:5(5Z,8Z,11Z,14Z,17Z)) + Phosphatidylcholine(16:1(9Z)/16:0) -> 1-16:1(9Z)-2-lysophosphatidylcholine + Triacylglycerol (16:1(9Z)/20:5(5Z,8Z,11Z,14Z,17Z)/16:0)  (cytosol)
   Genes: PHATRDRAFT_49702

895. Phospholipid: diacylglycerol acyltransferase (16:1(9Z)/20:5(5Z,8Z,11Z,14Z,17Z)/16:0)
   1,2-Diacyl-sn-glycerol(16:1(9Z)/20:5(5Z,8Z,11Z,14Z,17Z)) + Phosphatidylcholine(18:0/16:0) -> 1-18:0-2-lysophosphatidylcholine + Triacylglycerol (16:1(9Z)/20:5(5Z,8Z,11Z,14Z,17Z)/16:0)  (cytosol)
   Genes: PHATRDRAFT_49702

896. Phospholipid: diacylglycerol acyltransferase (14:0/20:5(5Z,8Z,11Z,14Z,17Z)/20:5(5Z,8Z,11Z,14Z,17Z))
   1,2-Diacyl-sn-glycerol(14:0/20:5(5Z,8Z,11Z,14Z,17Z)) + Phosphatidylcholine(14:0/20:5(5Z,8Z,11Z,14Z,17Z)) -> 1-14:0-2-lysophosphatidylcholine + Triacylglycerol (14:0/20:5(5Z,8Z,11Z,14Z,17Z)/20:5(5Z,8Z,11Z,14Z,17Z))  (cytosol)
   Genes: PHATRDRAFT_49702

897. Phospholipid: diacylglycerol acyltransferase (14:0/20:5(5Z,8Z,11Z,14Z,17Z)/18:3(6Z,9Z,12Z))
   1,2-Diacyl-sn-glycerol(14:0/20:5(5Z,8Z,11Z,14Z,17Z)) + Phosphatidylcholine(16:0/18:3(6Z,9Z,12Z)) -> 1-16:0-2-lysophosphatidylcholine + Triacylglycerol (14:0/20:5(5Z,8Z,11Z,14Z,17Z)/18:3(6Z,9Z,12Z))  (cytosol)
   Genes: PHATRDRAFT_49702

898. Phospholipid: diacylglycerol acyltransferase (14:0/20:5(5Z,8Z,11Z,14Z,17Z)/20:5(5Z,8Z,11Z,14Z,17Z))
   1,2-Diacyl-sn-glycerol(14:0/20:5(5Z,8Z,11Z,14Z,17Z)) + Phosphatidylcholine(16:0/20:5(5Z,8Z,11Z,14Z,17Z)) -> 1-16:0-2-lysophosphatidylcholine + Triacylglycerol (14:0/20:5(5Z,8Z,11Z,14Z,17Z)/20:5(5Z,8Z,11Z,14Z,17Z))  (cytosol)
   Genes: PHATRDRAFT_49702

899. Phospholipid: diacylglycerol acyltransferase (14:0/20:5(5Z,8Z,11Z,14Z,17Z)/20:5(5Z,8Z,11Z,14Z,17Z))
   1,2-Diacyl-sn-glycerol(14:0/20:5(5Z,8Z,11Z,14Z,17Z)) + Phosphatidylcholine(16:1(9Z)/20:5(5Z,8Z,11Z,14Z,17Z)) -> 1-16:1(9Z)-2-lysophosphatidylcholine + Triacylglycerol (14:0/20:5(5Z,8Z,11Z,14Z,17Z)/20:5(5Z,8Z,11Z,14Z,17Z))  (cytosol)
   Genes: PHATRDRAFT_49702

900. Phospholipid: diacylglycerol acyltransferase (14:0/20:5(5Z,8Z,11Z,14Z,17Z)/20:5(5Z,8Z,11Z,14Z,17Z))
   1,2-Diacyl-sn-glycerol(14:0/20:5(5Z,8Z,11Z,14Z,17Z)) + Phosphatidylcholine(18:0/20:5(5Z,8Z,11Z,14Z,17Z)) -> 1-18:0-2-lysophosphatidylcholine + Triacylglycerol (14:0/20:5(5Z,8Z,11Z,14Z,17Z)/20:5(5Z,8Z,11Z,14Z,17Z))  (cytosol)
   Genes: PHATRDRAFT_49702

901. Phospholipid: diacylglycerol acyltransferase (16:1(9Z)/20:5(5Z,8Z,11Z,14Z,17Z)/16:0)
   1,2-Diacyl-sn-glycerol(16:1(9Z)/20:5(5Z,8Z,11Z,14Z,17Z)) + Phosphatidylcholine(18:1(9Z)/16:0) -> 1-18:1(9Z)-2-lysophosphatidylcholine + Triacylglycerol (16:1(9Z)/20:5(5Z,8Z,11Z,14Z,17Z)/16:0)  (cytosol)
   Genes: PHATRDRAFT_49702

902. Phospholipid: diacylglycerol acyltransferase (16:1(9Z)/20:5(5Z,8Z,11Z,14Z,17Z)/16:0)
   1,2-Diacyl-sn-glycerol(16:1(9Z)/20:5(5Z,8Z,11Z,14Z,17Z)) + Phosphatidylcholine(20:5(5Z,8Z,11Z,14Z,17Z)/16:0) -> 1-20:5(5Z,8Z,11Z,14Z,17Z)-2-lysophosphatidylcholine + Triacylglycerol (16:1(9Z)/20:5(5Z,8Z,11Z,14Z,17Z)/16:0)  (cytosol)
   Genes: PHATRDRAFT_49702

903. Phospholipid: diacylglycerol acyltransferase (16:1(9Z)/20:5(5Z,8Z,11Z,14Z,17Z)/16:0)
   1,2-Diacyl-sn-glycerol(16:1(9Z)/20:5(5Z,8Z,11Z,14Z,17Z)) + Phosphatidylcholine(22:6(4Z,7Z,10Z,13Z,16Z,19Z)/16:0) -> 1-22:6(4Z,7Z,10Z,13Z,16Z,19Z)-2-lysophosphatidylcholine + Triacylglycerol (16:1(9Z)/20:5(5Z,8Z,11Z,14Z,17Z)/16:0)  (cytosol)
   Genes: PHATRDRAFT_49702

904. Phospholipid: diacylglycerol acyltransferase (16:1(9Z)/20:5(5Z,8Z,11Z,14Z,17Z)/16:0)
   1,2-Diacyl-sn-glycerol(16:1(9Z)/20:5(5Z,8Z,11Z,14Z,17Z)) + Phosphatidylcholine(18:2(9Z,12Z)/16:0) -> 1-18:2(9Z,12Z)-2-lysophosphatidylcholine + Triacylglycerol (16:1(9Z)/20:5(5Z,8Z,11Z,14Z,17Z)/16:0)  (cytosol)
   Genes: PHATRDRAFT_49702

905. Phospholipid: diacylglycerol acyltransferase (14:0/20:5(5Z,8Z,11Z,14Z,17Z)/18:3(6Z,9Z,12Z))
   1,2-Diacyl-sn-glycerol(14:0/20:5(5Z,8Z,11Z,14Z,17Z)) + Phosphatidylcholine(16:1(9Z)/18:3(6Z,9Z,12Z)) -> 1-16:1(9Z)-2-lysophosphatidylcholine + Triacylglycerol (14:0/20:5(5Z,8Z,11Z,14Z,17Z)/18:3(6Z,9Z,12Z))  (cytosol)
   Genes: PHATRDRAFT_49702

906. Phospholipid: diacylglycerol acyltransferase (16:1(9Z)/20:5(5Z,8Z,11Z,14Z,17Z)/16:0)
   1,2-Diacyl-sn-glycerol(16:1(9Z)/20:5(5Z,8Z,11Z,14Z,17Z)) + Phosphatidylethanolamine(14:0/16:0) -> 1-Acyl-sn-glycero-3-phosphoethanolamine (n-C14:0) + Triacylglycerol (16:1(9Z)/20:5(5Z,8Z,11Z,14Z,17Z)/16:0)  (cytosol)
   Genes: PHATRDRAFT_49702

907. Phospholipid: diacylglycerol acyltransferase (16:1(9Z)/20:5(5Z,8Z,11Z,14Z,17Z)/16:0)
   1,2-Diacyl-sn-glycerol(16:1(9Z)/20:5(5Z,8Z,11Z,14Z,17Z)) + Phosphatidylethanolamine (dihexadecanoyl, n-C16:0) -> 1-Acyl-sn-glycero-3-phosphoethanolamine (n-C16:0) + Triacylglycerol (16:1(9Z)/20:5(5Z,8Z,11Z,14Z,17Z)/16:0)  (cytosol)
   Genes: PHATRDRAFT_49702

908. Phospholipid: diacylglycerol acyltransferase (16:1(9Z)/20:5(5Z,8Z,11Z,14Z,17Z)/16:0)
   1,2-Diacyl-sn-glycerol(16:1(9Z)/20:5(5Z,8Z,11Z,14Z,17Z)) + Phosphatidylethanolamine(16:1(9Z)/16:0) -> 1-Acyl-sn-glycero-3-phosphoethanolamine (n-C16:1) + Triacylglycerol (16:1(9Z)/20:5(5Z,8Z,11Z,14Z,17Z)/16:0)  (cytosol)
   Genes: PHATRDRAFT_49702

909. Phospholipid: diacylglycerol acyltransferase (16:1(9Z)/20:5(5Z,8Z,11Z,14Z,17Z)/16:0)
   1,2-Diacyl-sn-glycerol(16:1(9Z)/20:5(5Z,8Z,11Z,14Z,17Z)) + Phosphatidylethanolamine(18:0/16:0) -> 1-Acyl-sn-glycero-3-phosphoethanolamine (n-C18:0) + Triacylglycerol (16:1(9Z)/20:5(5Z,8Z,11Z,14Z,17Z)/16:0)  (cytosol)
   Genes: PHATRDRAFT_49702

910. Phospholipid: diacylglycerol acyltransferase (16:0/20:5(5Z,8Z,11Z,14Z,17Z)/20:5(5Z,8Z,11Z,14Z,17Z))
   1,2-Diacyl-sn-glycerol(16:0/20:5(5Z,8Z,11Z,14Z,17Z)) + Phosphatidylcholine(16:0/20:5(5Z,8Z,11Z,14Z,17Z)) -> 1-16:0-2-lysophosphatidylcholine + Triacylglycerol (16:0/20:5(5Z,8Z,11Z,14Z,17Z)/20:5(5Z,8Z,11Z,14Z,17Z))  (cytosol)
   Genes: PHATRDRAFT_49702

911. Phospholipid: diacylglycerol acyltransferase (16:0/20:5(5Z,8Z,11Z,14Z,17Z)/20:5(5Z,8Z,11Z,14Z,17Z))
   1,2-Diacyl-sn-glycerol(16:0/20:5(5Z,8Z,11Z,14Z,17Z)) + Phosphatidylcholine(16:1(9Z)/20:5(5Z,8Z,11Z,14Z,17Z)) -> 1-16:1(9Z)-2-lysophosphatidylcholine + Triacylglycerol (16:0/20:5(5Z,8Z,11Z,14Z,17Z)/20:5(5Z,8Z,11Z,14Z,17Z))  (cytosol)
   Genes: PHATRDRAFT_49702

912. Phospholipid: diacylglycerol acyltransferase (16:0/20:5(5Z,8Z,11Z,14Z,17Z)/20:5(5Z,8Z,11Z,14Z,17Z))
   1,2-Diacyl-sn-glycerol(16:0/20:5(5Z,8Z,11Z,14Z,17Z)) + Phosphatidylcholine(18:0/20:5(5Z,8Z,11Z,14Z,17Z)) -> 1-18:0-2-lysophosphatidylcholine + Triacylglycerol (16:0/20:5(5Z,8Z,11Z,14Z,17Z)/20:5(5Z,8Z,11Z,14Z,17Z))  (cytosol)
   Genes: PHATRDRAFT_49702

913. Phospholipid: diacylglycerol acyltransferase (16:0/20:5(5Z,8Z,11Z,14Z,17Z)/20:5(5Z,8Z,11Z,14Z,17Z))
   1,2-Diacyl-sn-glycerol(16:0/20:5(5Z,8Z,11Z,14Z,17Z)) + Phosphatidylcholine(18:1(9Z)/20:5(5Z,8Z,11Z,14Z,17Z)) -> 1-18:1(9Z)-2-lysophosphatidylcholine + Triacylglycerol (16:0/20:5(5Z,8Z,11Z,14Z,17Z)/20:5(5Z,8Z,11Z,14Z,17Z))  (cytosol)
   Genes: PHATRDRAFT_49702

914. Phospholipid: diacylglycerol acyltransferase (16:1(9Z)/20:5(5Z,8Z,11Z,14Z,17Z)/16:0)
   1,2-Diacyl-sn-glycerol(16:1(9Z)/20:5(5Z,8Z,11Z,14Z,17Z)) + Phosphatidylethanolamine(18:1(9Z)/16:0) -> 1-Acyl-sn-glycero-3-phosphoethanolamine (n-C18:1) + Triacylglycerol (16:1(9Z)/20:5(5Z,8Z,11Z,14Z,17Z)/16:0)  (cytosol)
   Genes: PHATRDRAFT_49702

915. Phospholipid: diacylglycerol acyltransferase (14:0/20:5(5Z,8Z,11Z,14Z,17Z)/18:3(6Z,9Z,12Z))
   1,2-Diacyl-sn-glycerol(14:0/20:5(5Z,8Z,11Z,14Z,17Z)) + Phosphatidylcholine(18:0/18:3(6Z,9Z,12Z)) -> 1-18:0-2-lysophosphatidylcholine + Triacylglycerol (14:0/20:5(5Z,8Z,11Z,14Z,17Z)/18:3(6Z,9Z,12Z))  (cytosol)
   Genes: PHATRDRAFT_49702

916. Phospholipid: diacylglycerol acyltransferase (16:1(9Z)/20:5(5Z,8Z,11Z,14Z,17Z)/16:0)
   1,2-Diacyl-sn-glycerol(16:1(9Z)/20:5(5Z,8Z,11Z,14Z,17Z)) + Phosphatidylethanolamine(20:5(5Z,8Z,11Z,14Z,17Z)/16:0) -> 1-20:5(5Z,8Z,11Z,14Z,17Z)-2-lysophosphatidylethanolamine + Triacylglycerol (16:1(9Z)/20:5(5Z,8Z,11Z,14Z,17Z)/16:0)  (cytosol)
   Genes: PHATRDRAFT_49702

917. Phospholipid: diacylglycerol acyltransferase (16:1(9Z)/20:5(5Z,8Z,11Z,14Z,17Z)/16:0)
   1,2-Diacyl-sn-glycerol(16:1(9Z)/20:5(5Z,8Z,11Z,14Z,17Z)) + Phosphatidylethanolamine(22:6(4Z,7Z,10Z,13Z,16Z,19Z)/16:0) -> 1-22:6(4Z,7Z,10Z,13Z,16Z,19Z)-2-lysophosphatidylethanolamine + Triacylglycerol (16:1(9Z)/20:5(5Z,8Z,11Z,14Z,17Z)/16:0)  (cytosol)
   Genes: PHATRDRAFT_49702

918. Phospholipid: diacylglycerol acyltransferase (16:1(9Z)/20:5(5Z,8Z,11Z,14Z,17Z)/16:0)
   1,2-Diacyl-sn-glycerol(16:1(9Z)/20:5(5Z,8Z,11Z,14Z,17Z)) + Phosphatidylethanolamine(18:2(9Z,12Z)/16:0) -> 1-18:2(9Z,12Z)-2-lysophosphatidylethanolamine + Triacylglycerol (16:1(9Z)/20:5(5Z,8Z,11Z,14Z,17Z)/16:0)  (cytosol)
   Genes: PHATRDRAFT_49702

919. Phospholipid: diacylglycerol acyltransferase (20:5(5Z,8Z,11Z,14Z,17Z)/20:5(5Z,8Z,11Z,14Z,17Z)/16:0)
   1,2-Diacyl-sn-glycerol(20:5(5Z,8Z,11Z,14Z,17Z)/20:5(5Z,8Z,11Z,14Z,17Z)) + Phosphatidylcholine(14:0/16:0) -> 1-14:0-2-lysophosphatidylcholine + Triacylglycerol (20:5(5Z,8Z,11Z,14Z,17Z)/20:5(5Z,8Z,11Z,14Z,17Z)/16:0)  (cytosol)
   Genes: PHATRDRAFT_49702

920. Phospholipid: diacylglycerol acyltransferase (16:0/20:5(5Z,8Z,11Z,14Z,17Z)/20:5(5Z,8Z,11Z,14Z,17Z))
   1,2-Diacyl-sn-glycerol(16:0/20:5(5Z,8Z,11Z,14Z,17Z)) + Phosphatidylcholine(20:5(5Z,8Z,11Z,14Z,17Z)/20:5(5Z,8Z,11Z,14Z,17Z)) -> 1-20:5(5Z,8Z,11Z,14Z,17Z)-2-lysophosphatidylcholine + Triacylglycerol (16:0/20:5(5Z,8Z,11Z,14Z,17Z)/20:5(5Z,8Z,11Z,14Z,17Z))  (cytosol)
   Genes: PHATRDRAFT_49702

921. Phospholipid: diacylglycerol acyltransferase (16:0/20:5(5Z,8Z,11Z,14Z,17Z)/20:5(5Z,8Z,11Z,14Z,17Z))
   1,2-Diacyl-sn-glycerol(16:0/20:5(5Z,8Z,11Z,14Z,17Z)) + Phosphatidylcholine(22:6(4Z,7Z,10Z,13Z,16Z,19Z)/20:5(5Z,8Z,11Z,14Z,17Z)) -> 1-22:6(4Z,7Z,10Z,13Z,16Z,19Z)-2-lysophosphatidylcholine + Triacylglycerol (16:0/20:5(5Z,8Z,11Z,14Z,17Z)/20:5(5Z,8Z,11Z,14Z,17Z))  (cytosol)
   Genes: PHATRDRAFT_49702

922. Phospholipid: diacylglycerol acyltransferase (16:0/20:5(5Z,8Z,11Z,14Z,17Z)/20:5(5Z,8Z,11Z,14Z,17Z))
   1,2-Diacyl-sn-glycerol(16:0/20:5(5Z,8Z,11Z,14Z,17Z)) + Phosphatidylcholine(18:2(9Z,12Z)/20:5(5Z,8Z,11Z,14Z,17Z)) -> 1-18:2(9Z,12Z)-2-lysophosphatidylcholine + Triacylglycerol (16:0/20:5(5Z,8Z,11Z,14Z,17Z)/20:5(5Z,8Z,11Z,14Z,17Z))  (cytosol)
   Genes: PHATRDRAFT_49702

923. Phospholipid: diacylglycerol acyltransferase (16:0/20:5(5Z,8Z,11Z,14Z,17Z)/20:5(5Z,8Z,11Z,14Z,17Z))
   1,2-Diacyl-sn-glycerol(16:0/20:5(5Z,8Z,11Z,14Z,17Z)) + Phosphatidylethanolamine(14:0/20:5(5Z,8Z,11Z,14Z,17Z)) -> 1-Acyl-sn-glycero-3-phosphoethanolamine (n-C14:0) + Triacylglycerol (16:0/20:5(5Z,8Z,11Z,14Z,17Z)/20:5(5Z,8Z,11Z,14Z,17Z))  (cytosol)
   Genes: PHATRDRAFT_49702

924. Phospholipid: diacylglycerol acyltransferase (20:5(5Z,8Z,11Z,14Z,17Z)/20:5(5Z,8Z,11Z,14Z,17Z)/16:0)
   1,2-Diacyl-sn-glycerol(20:5(5Z,8Z,11Z,14Z,17Z)/20:5(5Z,8Z,11Z,14Z,17Z)) + Phosphatidylcholine(16:0/16:0) -> 1-16:0-2-lysophosphatidylcholine + Triacylglycerol (20:5(5Z,8Z,11Z,14Z,17Z)/20:5(5Z,8Z,11Z,14Z,17Z)/16:0)  (cytosol)
   Genes: PHATRDRAFT_49702

Subsystem: Triacylglycerol biosynthesis